Organism: Stenotrophomonas maltophilia (strain R551-3)

Sub-pathway: CTP from UDP
Step 2 of 2: CTP synthase, gene pyrG (Smal_1448), UniProt B4SR82, EC 6.3.4.2
  UTP + L-glutamine + ATP + H2O = CTP + L-glutamate + ADP + phosphate + 2 H(+) [RHEA:26426]
  L-glutamine + H2O = L-glutamate + NH4(+) [RHEA:15889]
  UTP + NH4(+) + ATP = CTP + ADP + phosphate + 2 H(+) [RHEA:16597]
  Regulation: Allosterically activated by GTP, when glutamine is the substrate; GTP has no effect on the reaction when ammonia is the substrate. The allosteric effector GTP functions by stabilizing the protein conformation that binds the tetrahedral intermediate(s) formed during glutamine hydrolysis. Inhibited by the product CTP, via allosteric rather than competitive inhibition.
  Function: Catalyzes the ATP-dependent amination of UTP to CTP with either L-glutamine or ammonia as the source of nitrogen. Regulates intracellular CTP levels through interactions with the four ribonucleotide triphosphates.
  Evidence for the pathway: by sequence model

Pathway: CTP biosynthesis via de novo pathway (pyrimidine metabolism) in Stenotrophomonas maltophilia (strain R551-3).
